ATP6V1H (ATPase, H+ transporting, lysosomal 50/57kDa, V1 subunit H)
Signalling relations curated in SPIKE. Organism: Homo sapiens.

- Interacts with: ETHE1 (IP) [PMID 16169070]; PTP4A3 (Y2H) [PMID 17145710, 17353931]; PHLDA3 (Y2H) [PMID 17145710, 17353931]